Gold Compounds
Rattus norvegicus, Comparative Toxicogenomics Database, MeSH D017612

Gold Compounds results in decreased activity of protein:
- Txnrd1 (PMID 16510263)
- Txnrd2 (PMID 15458826)

Effects on cell and tissue processes:
- Gold Compounds results in decreased aerobic electron transport chain, in Microsomes, Liver (PMID 30528861)
- Gold Compounds results in increased negative regulation of reactive oxygen species biosynthetic process, in Microsomes, Liver (PMID 30528861)
- Gold Compounds results in decreased positive regulation of mitochondrial membrane potential, in Microsomes, Liver (PMID 30528861)
- Gold Compounds results in increased positive regulation of reactive oxygen species metabolic process, in Mast Cells (PMID 9022032)
- Gold Compounds results in increased serotonin secretion, in Mast Cells (PMID 7664789)
- Gold Compounds results in increased type 2 immune response, in Serum (PMID 7664789)
